Reaction: complement component protein C4 (MNXM10855) + H2O (WATER) = complement component protein C4a (MNXM10856) + complement component protein C4b (MNXM8359)
Not balanced or not checked.
Compounds:
- complement component protein C4 (MNXM10855; metacycM:C4-Proteins)
- H2O (WATER; mnx:WATER), H2O, charge 0, SMILES [H]O[H]
- complement component protein C4a (MNXM10856; metacycM:C4a-Proteins)
- complement component protein C4b (MNXM8359; metacycM:C4b-Proteins)

The same reaction in each source database:
- MetaCyc: complement component protein C4 + H2O => complement component protein C4a + complement component protein C4b
- ModelSEED: H2O + C4-Proteins = C4a-Proteins + C4b-Proteins

Names: mannan-binding lectin-associated serine protease-2; complement subcomponent C1s
EC numbers: 3.4.21.104 (mannan-binding lectin-associated serine protease-2); 3.4.21.42 (complement subcomponent C1s)
Source identifiers: MetaCyc 3.4.21.42-RXN, ModelSEED rxn41651
MetaNetX MNXR115469
